Caption: The possible pathway related to CR1 in Aβ metabolism
Paper: Impacts of CR1 genetic variants on cerebrospinal fluid and neuroimaging biomarkers in alzheimer’s disease. Xi-chen Zhu, et al. BMC Med Genet. 2020;21:181. PMC7488421, F3
Pathway figure: Possible pathway related to CR1 in AB metabolism
